Ortholog: guanine nucleotide exchange protein RalF
KEGG ortholog K15479
Symbol: ralF

## Pathways
Legionellosis (map05134)
